Sudan Brown RR
KEGG compound C19528
Also called: C.I. 11285; 4-[2-(1-Naphthalenyl)diazenyl]-1,3-benzenediamine

Properties:
  Formula: C16H14N4
  Exact mass: 262.1218
  Mol weight: 262.31

Cross-references:
  CAS: 6416-57-5
  PubChem: 124490200
  ChEBI: 82536
